cytochrome P450 family 1 subfamily A1
KEGG ortholog K07408
Symbol: CYP1A1
EC: 1.14.14.1

[Reactions catalysed]
- Estrone + H+ + Oxygen + NADH <=> 2-Hydroxyestrone + NAD+ + H2O (R02354)
- Estrone + H+ + Oxygen + NADPH <=> 2-Hydroxyestrone + NADP+ + H2O (R02355)
- Estradiol-17beta + H+ + Oxygen + NADPH <=> Estriol + NADP+ + H2O (R03089)
- Dehydroepiandrosterone + H+ + Oxygen + NADPH <=> 16alpha-Hydroxydehydroepiandrosterone + NADP+ + H2O (R03408)
- Melatonin + [Reduced NADPH---hemoprotein reductase] + Oxygen <=> 6-Hydroxymelatonin + [Oxidized NADPH---hemoprotein reductase] + H2O (R03629)
- Naphthalene + NADPH + Oxygen + H+ <=> (1R,2S)-Naphthalene 1,2-oxide + NADP+ + H2O (R07000)
- Naphthalene + NADPH + Oxygen + H+ <=> (1S,2R)-Naphthalene 1,2-oxide + NADP+ + H2O (R07001)
- 1-Nitronaphthalene + NADPH + Oxygen + H+ <=> 1-Nitronaphthalene-7,8-oxide + NADP+ + H2O (R07021)
- 1-Nitronaphthalene + NADPH + Oxygen + H+ <=> 1-Nitronaphthalene-5,6-oxide + NADP+ + H2O (R07022)
- Benzo[a]pyrene + NADPH + Oxygen + H+ <=> Benzo[a]pyrene-9,10-oxide + NADP+ + H2O (R07079)
- Benzo[a]pyrene + NADPH + Oxygen + H+ <=> Benzo[a]pyrene-7,8-oxide + NADP+ + H2O (R07080)
- Benzo[a]pyrene + NADPH + Oxygen + H+ <=> Benzo[a]pyrene-4,5-oxide + NADP+ + H2O (R07081)
- Benzo[a]pyrene-7,8-dihydrodiol + NADPH + Oxygen + H+ <=> Benzo[a]pyrene-7,8-dihydrodiol-9,10-oxide + NADP+ + H2O (R07085)
- 9-Hydroxybenzo[a]pyrene + NADPH + Oxygen + H+ <=> 9-Hydroxybenzo[a]pyrene-4,5-oxide + NADP+ + H2O (R07087)
- Trichloroethene + NADPH + Oxygen + H+ <=> TCE epoxide + NADP+ + H2O (R07098)
- Trichloroethene + NADPH + Oxygen + H+ <=> Chloral + NADP+ + H2O (R07099)
- Retinoate + [Reduced NADPH---hemoprotein reductase] + Oxygen <=> all-trans-18-Hydroxyretinoic acid + [Oxidized NADPH---hemoprotein reductase] + H2O (R08390)
- Retinoate + [Reduced NADPH---hemoprotein reductase] + Oxygen <=> all-trans-4-Hydroxyretinoic acid + [Oxidized NADPH---hemoprotein reductase] + H2O (R08392)
- trans-3,4-Dihydro-3,4-dihydroxy-7,12-dimethylbenz[a]anthracene + Oxygen + NADPH + H+ <=> (1aalpha,2beta,3alpha,11calpha)-1a,2,3,11c-Tetrahydro-6,11-dimethylbenzo[6,7]phenanthro[3,4-b]oxirene-2,3-diol + H2O + NADP+ (R09418)
- 4-(N-Nitrosomethylamino)-1-(3-pyridyl)-1-butanone + Oxygen + NADPH + H+ <=> 4-Hydroxy-4-(methylnitrosoamino)-1-(3-pyridinyl)-1-butanone + H2O + NADP+ (R09423)
- 7,12-Dimethylbenz[a]anthracene + Oxygen + NADPH + H+ <=> 7,12-Dimethylbenz[a]anthracene 5,6-oxide + H2O + NADP+ (R09442)

[Pathways]
- Steroid hormone biosynthesis (map00140)
- Tryptophan metabolism (map00380)
- Retinol metabolism (map00830)
- Metabolism of xenobiotics by cytochrome P450 (map00980)
- Metabolic pathways (map01100)
- Ovarian steroidogenesis (map04913)
- Chemical carcinogenesis - DNA adducts (map05204)
- Chemical carcinogenesis - receptor activation (map05207)
- Chemical carcinogenesis - reactive oxygen species (map05208)
- Lipid and atherosclerosis (map05417)

[Functional classification]
- KEGG Orthology (KO) > Brite Hierarchies > Protein families: metabolism > Cytochrome P450
- Enzymes > 1. Oxidoreductases > 1.14  Acting on paired donors, with incorporation or reduction of molecular oxygen > 1.14.14  With reduced flavin or flavoprotein as one donor, and incorporation of one atom of oxygen into the other donor > 1.14.14.1  unspecific monooxygenase
- Cytochrome P450 > Cytochrome P450, animal type > CYP1 family

[Genes in model organisms]
- Homo sapiens (human): CYP1A1
- Mus musculus (house mouse): Cyp1a1
- Rattus norvegicus (rat): Cyp1a1

[References]
- Jaiswal AK et al. Human P1-450 gene sequence and correlation of mRNA with genetic differences in benzo[a]pyrene metabolism. Nucleic Acids Res 13:4503-20 (1985) PMID:2989797
- Kawajiri K et al. Structure and drug inducibility of the human cytochrome P-450c gene. Eur J Biochem 159:219-25 (1986) PMID:3019683
